EC 1.20.4.4: arsenate reductase (thioredoxin)

Class: Oxidoreductases (EC 1.-.-.-) > Acting on phosphorus or arsenic in donors (EC 1.20.-.-) > With disulfide as acceptor (EC 1.20.4.-)
Reaction catalysed:
- arsenate + [thioredoxin]-dithiol + H(+) = arsenite + [thioredoxin]-disulfide + H2O
Rhea reactions: arsenate + [thioredoxin]-dithiol + H(+) = arsenite + [thioredoxin]-disulfide + H2O (RHEA:43848)
Comments:
- The enzyme, characterized in bacteria of the Firmicutes phylum, is specific for thioredoxin.
- It has no activity with glutaredoxin (cf. EC 1.20.4.1).
- Although the arsenite formed is more toxic than arsenate, it can be extruded from some bacteria by EC 7.3.2.7; in other organisms, arsenite can be methylated by EC 2.1.1.137 in a pathway that produces non-toxic organoarsenical compounds.
- The enzyme also has the activity of EC 3.1.3.48.

Swiss-Prot proteins (39 in 35 organisms):
- Bacillus anthracis: arsC (Q81NJ6)
- Bacillus anthracis (strain A0248): arsC (C3P101)
- Bacillus anthracis (strain CDC 684 / NRRL 3495): arsC (C3LDK1)
- Bacillus cereus (strain 03BB102): arsC (C1F0A7)
- Bacillus cereus (strain AH187): arsC (B7HWU2)
- Bacillus cereus (strain ATCC 10987 / NRS 248): arsC1 (Q74NT6), arsC2 (Q735E5)
- Bacillus cereus (strain ATCC 14579 / DSM 31 / CCUG 7414 / JCM 2152 / NBRC 15305 / NCIMB 9373 / NCTC 2599 / NRRL B-3711): arsC (Q81BK3)
- Bacillus cereus (strain G9842): arsC (B7INE4)
- Bacillus cereus (strain Q1): arsC (B9IRF0)
- Bacillus cereus (strain ZK / E33L): arsC (Q639D2)
- Bacillus cytotoxicus (strain DSM 22905 / CIP 110041 / 391-98 / NVH 391-98): arsC (A7GP55)
- Bacillus licheniformis (strain ATCC 14580 / DSM 13 / JCM 2505 / CCUG 7422 / NBRC 12200 / NCIMB 9375 / NCTC 10341 / NRRL NRS-1264 / Gibson 46): arsC (Q65IV4)
- Bacillus subtilis (strain 168): arsC (P45947)
- Bacillus thuringiensis subsp. konkukian (strain 97-27): arsC (Q6HGP0)
- Brevibacillus brevis (strain 47 / JCM 6285 / NBRC 100599): arsC (C0ZEV2)
- Geobacillus thermodenitrificans (strain NG80-2): arsC (A4INR2)
- Halalkalibacterium halodurans (strain ATCC BAA-125 / DSM 18197 / FERM 7344 / JCM 9153 / C-125) (Bacillus halodurans): arsC (Q9K8K8)
- Macrococcoides caseolyticum (strain JCSC5402) (Macrococcus caseolyticus): arsC (B9E7M5)
- Oceanobacillus iheyensis (strain DSM 14371 / CIP 107618 / JCM 11309 / KCTC 3954 / HTE831): arsC (Q8ENQ5)
- Priestia megaterium (strain DSM 319 / IMG 1521) (Bacillus megaterium): arsC (Q8GJ74)
- Shouchella clausii (strain KSM-K16) (Alkalihalobacillus clausii): arsC (Q5WJS9)
- Staphylococcus aureus: arsC (P0A006)
- Staphylococcus aureus (strain COL): arsC (Q5HF01)
- Staphylococcus aureus (strain MRSA252): arsC (Q6GIZ3)
- Staphylococcus aureus (strain N315): arsC (P0A005)
- Staphylococcus aureus (strain NCTC 8325 / PS 47): arsC (Q2FXF5)
- Staphylococcus aureus (strain Newman): arsC (A6QHV6)
- Staphylococcus aureus (strain USA300 / TCH1516): arsC (A8Z4K0)
- Staphylococcus aureus (strain USA300): arsC (Q2FFW6)
- Staphylococcus aureus (strain bovine RF122 / ET3-1): arsC (Q2YTL3)
- Staphylococcus epidermidis (strain ATCC 12228 / FDA PCI 1200): arsC (Q8CQF5)
- Staphylococcus epidermidis (strain ATCC 35984 / DSM 28319 / BCRC 17069 / CCUG 31568 / BM 3577 / RP62A): arsC1 (Q5HRI4), arsC2 (Q5HKB7)
- Staphylococcus haemolyticus (strain JCSC1435): arsC1 (Q4LAB5), arsC2 (Q4LAA8)
- Staphylococcus saprophyticus subsp. saprophyticus (strain ATCC 15305 / DSM 20229 / NCIMB 8711 / NCTC 7292 / S-41): arsC1 (Q49WS7), arsC2 (Q49UH1)
- Staphylococcus xylosus: arsC (Q01257)
